Pathway figure: Possible participation of ethylene, through CTR1, EIN2, and EIN3/EIL1, in the regulation of the Fe-, P-, and S-related genes considered in this study
Paper: Influence of Ethylene Signaling in the Crosstalk Between Fe, S, and P Deficiency Responses in Arabidopsis thaliana. María José García, et al. Front Plant Sci. 2021;12:643585. PMC8042388, F12
Automatic matches of the figure's words to Homo sapiens gene names (unchecked): FLT1, ETF1, PARP3, PLEKHB1, SLC31A1, HBS1L, FHL1

Caption: Possible participation of ethylene, through CTR1, EIN2, and EIN3/EIL1, in the regulation of the Fe-, P-, and S-related genes considered in this study. Ethylene (ET) production is enhanced in Fe-, P-, and S-deficient roots. ET then acts in a signaling pathway which includes ET receptors (ETR) and the CTR1 and EIN2 proteins. This latter one can act through the EIN3/EIL1 TFs (represented as EIN3 in the figure), which have been implicated in the regulation of the FIT, PHR1, WRKY75, and SLIM1 TFs controlling the activation of Fe-, P-, and S-related genes, like FRO2, IRT1, PAP17, PHT1;5, and SULTR1;1 (see text for details). Results in this work suggest that the EIN2 protein plays a key role in the regulation of the physiological responses to the three deficiencies and in the crosstalk between them. Moreover, the results support that TFs in addition to EIN3/EIL1, like ERF1 and other ERFs, could participate in the upregulation of Fe- and P-related genes (dotted lines). In red, ET-related TFs; in green, Fe-related TF and genes; in purple, P-related TFs and genes; in blue, S-related TF and gene. “ → ” promotion; “−∥” inhibition.
